Sugar-alcohols (cpd29580) in ModelSEED biochemistry

Formed in:
- Sugar-alcohols [outside] <=> Sugar-alcohols [inside] (rxn29917)
Consumed in:
- NAD-P-OR-NOP + Sugar-alcohols <=> H+ + Aldoses + NADH-P-OR-NOP (rxn37666, EC 1.1.1.21)